glyceric acid
Mus musculus, Comparative Toxicogenomics Database, MeSH C042971

Interactions in context:
- IDH2 protein mutant form results in increased abundance of glyceric acid (PMID 27469509)
- Triazines inhibits the reaction [IDH2 protein mutant form results in increased abundance of glyceric acid] (PMID 27469509)

Effects on cell and tissue processes:
- [Glyphosate affects carboxylic acid metabolic process] which results in decreased abundance of glyceric acid, in Testis (PMID 37087751)
